Organism: Homo sapiens

Regulation collected from pathway and interaction resources:
Binding partners, no direction known: NCK2 [HINT, IntAct; PMID 26871637, 25416956]

Intercellular roles and location: intracellular

Target: LRRIQ3
Identifier: A6PVS8
Protein name: Leucine-rich repeat and IQ domain-containing protein 3